MNXR130771: cathepsin B

Reaction: Z-Arg-Arg-p-nitroanilide (MNXM169427) + H2O (WATER) = 4-nitroaniline (MNXM2087) + Z-Arg-Arg (MNXM89303)
Not balanced or not checked.
Compounds:
- Z-Arg-Arg-p-nitroanilide (MNXM169427; sabiorkM:26958)
- H2O (WATER; mnx:WATER), H2O, charge 0, SMILES [H]O[H]
- 4-nitroaniline (MNXM2087; chebi:17064), C6H6N2O2, charge 0, SMILES NC1=CC=C([N+](=O)[O-])C=C1
- Z-Arg-Arg (MNXM89303; chebi:10094), C20H32N8O5, charge 0, SMILES N=C(N)NCCC[C@H](NC(=O)[C@H](CCCNC(=N)N)NC(=O)OCC1=CC=CC=C1)C(=O)O
EC numbers: 3.4.22.1 (cathepsin B)

The same reaction in each source database:
- SABIO-RK 11758: H2O + Z-Arg-Arg-p-nitroanilide = Benzyloxycarbonyl-Arg-Arg + 4-Nitroaniline
